Pathways involved in stem cell hemostasis via regulation of nutrient sensing
Nutrient-sensing pathways and metabolic regulation in stem cells. Joshua D. Ochocki, et al. J Cell Biol. 2013 Oct 14;203(1):23-33. PMC3798256, F1

Pathways involved in stem cell hemostasis via regulation of nutrient sensing. The LKB1/AMPK pathway senses cellular energy levels and, when low, activates glucose uptake and inhibits mTOR. SIRT1 senses when NAD+ levels become high (oxidative environment) and activates the expression of FOXO proteins, which activate genes to combat oxidative stress. The PI3K/AKT pathway is activated by insulin or other growth factors to culminate in protein synthesis through mTOR, which can also be activated by glucose and amino acids. Items in red denote inhibitory paths or processes.

Text mining of the figure suggests these Homo sapiens genes: PTEN, TSC2, TSC1, SIRT1
